Left side:
- beta-D-Gal-(1->4)-beta-D-GlcNAc-(1->3)-beta-D-Gal-(1->4)-D-Glc [β-D-Gal-(1→4)-β-D-GlcNAc-(1→3)-β-D-Gal-(1→4)-D-Glc]: CHEBI:60239; formula C26H45NO21, charge 0; SMILES CC(=O)N[C@H]1[C@H](O[C@H]2[C@@H](O)[C@@H](CO)O[C@@H](O[C@H]3[C@H](O)[C@@H](O)C(O)O[C@@H]3CO)[C@@H]2O)O[C@H](CO)[C@@H](O[C@@H]2O[C@H](CO)[C@H](O)[C@H](O)[C@H]2O)[C@@H]1O
- GDP-beta-L-fucose [GDP-β-L-fucose(2−)]: CHEBI:57273; formula C16H23N5O15P2, charge -2; SMILES C[C@@H]1O[C@H](OP(=O)([O-])OP(=O)([O-])OC[C@H]2O[C@@H](n3cnc4c(=O)[nH]c(N)nc43)[C@H](O)[C@@H]2O)[C@@H](O)[C@H](O)[C@@H]1O
Right side:
- beta-D-Gal-(1->4)-[alpha-L-Fuc-(1->3)]-beta-D-GlcNAc-(1->3)-beta-D-Gal-(1->4)-D-Glc [α-L-Fucp-(1→3)-[β-D-Galp-(1→4)]-β-D-GlcpNAc-(1→3)-β-D-Galp-(1→4)-D-Glcp]: CHEBI:61352; formula C32H55NO25, charge 0; SMILES CC(=O)N[C@H]1[C@H](O[C@H]2[C@@H](O)[C@@H](CO)O[C@@H](O[C@H]3[C@H](O)[C@@H](O)C(O)O[C@@H]3CO)[C@@H]2O)O[C@H](CO)[C@@H](O[C@@H]2O[C@H](CO)[C@H](O)[C@H](O)[C@H]2O)[C@@H]1O[C@@H]1O[C@@H](C)[C@@H](O)[C@@H](O)[C@@H]1O
- GDP [GDP(3−)]: CHEBI:58189; formula C10H12N5O11P2, charge -3; SMILES Nc1nc2c(ncn2[C@@H]2O[C@H](COP(=O)([O-])OP(=O)([O-])[O-])[C@@H](O)[C@H]2O)c(=O)[nH]1
- H(+) [hydron]: CHEBI:15378; formula H, charge 1; SMILES [H+]
Reaction SMILES (left to right): CC(=O)N[C@H]1[C@H](O[C@H]2[C@@H](O)[C@@H](CO)O[C@@H](O[C@H]3[C@H](O)[C@@H](O)C(O)O[C@@H]3CO)[C@@H]2O)O[C@H](CO)[C@@H](O[C@@H]2O[C@H](CO)[C@H](O)[C@H](O)[C@H]2O)[C@@H]1O.C[C@@H]1O[C@H](OP(=O)([O-])OP(=O)([O-])OC[C@H]2O[C@@H](N3/C=N\C4=C3N=C(N)NC4=O)[C@H](O)[C@@H]2O)[C@@H](O)[C@H](O)[C@@H]1O>>CC(=O)N[C@H]1[C@H](O[C@H]2[C@@H](O)[C@@H](CO)O[C@@H](O[C@H]3[C@H](O)[C@@H](O)C(O)O[C@@H]3CO)[C@@H]2O)O[C@H](CO)[C@@H](O[C@@H]2O[C@H](CO)[C@H](O)[C@H](O)[C@H]2O)[C@@H]1O[C@@H]1O[C@@H](C)[C@@H](O)[C@@H](O)[C@@H]1O.NC1=NC2=C(N=CN2[C@@H]2O[C@H](COP(=O)([O-])OP(=O)([O-])[O-])[C@@H](O)[C@H]2O)C(=O)N1.[H+]
Status: approved, chemically balanced.

Enzymes curated in Swiss-Prot (7 proteins, 7 organisms):
- Homo sapiens (Human): FUT9, 4-galactosyl-N-acetylglucosaminide 3-alpha-L-fucosyltransferase 9 (Q9Y231; physiological direction left-to-right; experimental; PMID:37202521)
- Bos taurus (Bovine): FUT9, 4-galactosyl-N-acetylglucosaminide 3-alpha-L-fucosyltransferase 9 (Q8HZR2; physiological direction left-to-right; by similarity)
- Canis lupus familiaris (Dog) (Canis familiaris): FUT9, 4-galactosyl-N-acetylglucosaminide 3-alpha-L-fucosyltransferase 9 (Q659L1; physiological direction left-to-right; by similarity)
- Cricetulus griseus (Chinese hamster) (Cricetulus barabensis griseus): FUT9, 4-galactosyl-N-acetylglucosaminide 3-alpha-L-fucosyltransferase 9 (Q9JIG1; physiological direction left-to-right; by similarity)
- Mus musculus (Mouse): Fut9, 4-galactosyl-N-acetylglucosaminide 3-alpha-L-fucosyltransferase 9 (O88819; physiological direction left-to-right; by similarity)
- Pan troglodytes (Chimpanzee): FUT9, 4-galactosyl-N-acetylglucosaminide 3-alpha-L-fucosyltransferase 9 (Q659L0; physiological direction left-to-right; by similarity)
- Rattus norvegicus (Rat): Fut9, 4-galactosyl-N-acetylglucosaminide 3-alpha-L-fucosyltransferase 9 (Q99JB3; physiological direction left-to-right; by similarity)

Literature: PMID:37202521

These participants make up RHEA:77187: beta-D-Gal-(1->4)-beta-D-GlcNAc-(1->3)-beta-D-Gal-(1->4)-D-Glc + GDP-beta-L-fucose = beta-D-Gal-(1->4)-[alpha-L-Fuc-(1->3)]-beta-D-GlcNAc-(1->3)-beta-D-Gal-(1->4)-D-Glc + GDP + H(+)
